One subsystem of Koduru2022 - Lactococcus lactis subsp. cremoris NZ9000 (BioModels MODEL2210190009), a genome-scale metabolic model of Lactococcus cremoris subsp. cremoris NZ9000: 6 reactions and 9 genes.

reaction | equation | compartment | EC | gene rule | PMID
CDP glycerol glycerophosphotransferase | CDPglycerol + Undecaprenyl diphospho N acetylglucosamine N acetylmannosamine -> CMP + H + Undecaprenyl diphospho N acetylglucosamine N acetylmannosamine glycerolphosphate | cytoplasm | 2.7.8.12 | COBRAProtein132 [LLNZ_RS08075] | -
LTA lump reaction | sn Glycerol 3 phosphate + 15 H2O + 0.015 Phosphatidylglycerophosphate lactis specific -> 0.015 dag_LLA + glycp_16 | cytoplasm | 2.7.8.18 | COBRAProtein347 [LLNZ_RS08780] | -
1 2 diacylglycerol 3 glucosyltransferase Lactis specific | 0.01 1 2 diacylglycerol lactis specific + 2 UDPglucose -> 0.01 diglucosyl 1 2 diacylglycerol + 2 H + 2 UDP | cytoplasm | 2.4.1.157 | COBRAProtein160 [LLNZ_RS12120] and COBRAProtein161 [LLNZ_RS12125] | -
Lipoteichoic acid synthase LPL specific | 0.01 diglucosyl 1 2 diacylglycerol + 0.16 Phospatidylglycerol Lactis specific -> 0.16 1 2 diacylglycerol lactis specific + 0.01 Lipoteichoic acid n16 Lactis specific | cytoplasm | 2.7.8.20 | COBRAProtein347 [LLNZ_RS08780] | -
D Alanine lipoteichoic acid ligase | 0.01 Lipoteichoic acid n16 Lactis specific + 6 D-Alanine + 6 ATP -> 0.01 Lipoteichoic acid n16 with 038 ala substitutions + 6 ADP + 6 Phosphate | cytoplasm | 6.3.2.16 | COBRAProtein143 [LLNZ_RS06165] and COBRAProtein167 [LLNZ_RS06170] and COBRAProtein144 [LLNZ_RS06175] and COBRAProtein168 [LLNZ_RS06180] and COBRAProtein169 [LLNZ_RS13175] | -
Galactose lipoteichoic acid ligase | 0.01 Lipoteichoic acid n16 with 038 ala substitutions + 9.8 UDPgalactose -> 0.01 Lipoteichoic acid n16 with 0 38 ala and 062 gal + 9.8 H + 9.8 UDP | cytoplasm | - | - | -

Genes: COBRAProtein132, COBRAProtein160, COBRAProtein161, COBRAProtein143, COBRAProtein167, COBRAProtein144, COBRAProtein168, COBRAProtein169, COBRAProtein347

Subsystem: Lipoteichoic acid biosynthesis